Pathway: L-serine biosynthesis
Organism: Ectopseudomonas mendocina (strain ymp) (Pseudomonas mendocina)

Class: Amino-acid biosynthesis

Sub-pathway: L-serine from 3-phospho-D-glycerate
Step 2 of 3: Phosphoserine aminotransferase, gene serC (Pmen_1849), UniProt A4XTE7, EC 2.6.1.52
  O-phospho-L-serine + 2-oxoglutarate = 3-phosphooxypyruvate + L-glutamate [RHEA:14329]
  4-(phosphooxy)-L-threonine + 2-oxoglutarate = (R)-3-hydroxy-2-oxo-4-phosphooxybutanoate + L-glutamate [RHEA:16573]
  Cofactors: pyridoxal 5'-phosphate
  Location: Cytoplasm
  Evidence for the pathway: by sequence model
